Possible Homo sapiens genes, matched automatically to the figure's text: EPG5, SPNS1, MTOR, ULK1, LAMP2, ATG101, ATG13, AMBRA1, ATG12, DRAM1, ATG5, ATG7, ATG3, OPTN

Caption: Overview of the core proteins involved in the autophagy pathway and its regulation in zebrafish, knockout (KO) zebrafish lines highlighted in red, and boxes show commonly used drugs which can activate (green) or inhibit (red) autophagy activity.
Paper: Zebrafish as a model to study autophagy and its role in skeletal development and disease. Joanna J. Moss, et al. Histochem Cell Biol. 2020;154(5):549-564. PMC7609422, F1
Pathway figure: Core proteins involved in the autophagy pathway and its regulation in zebrafish, knockout (KO) zebrafish lines highlighted in red, and boxes show commonly used drugs which can activate (green) or inhibit (red) autophagy activity
